Acad12 (MGI:MGI:2443320)
GO-CAM causal activity model. Organism: Mus musculus.

Other statements:
- Acad12 (located in mitochondrion) [PMID 18614015]